Pathway figure: Involvement of ROS in regulating M1 responsible phagocytic activity and inflammatory response
Paper: The Reactive Oxygen Species in Macrophage Polarization: Reflecting Its Dual Role in Progression and Treatment of Human Diseases. Hor-Yue Tan, et al. Oxid Med Cell Longev. 2016;2016:2795090. PMC4837277, F1
Possible Homo sapiens genes, matched automatically to the figure's text: ECSIT, TRAF6, IL18

Caption: Involvement of ROS in regulating M1 responsible phagocytic activity and inflammatory response. (a) Multiple pathways are involved in generating NADPH, followed by ROS production by NADPH oxidase. The high ROS level mainly used to mediate the phagocytic activity of M1 macrophages. (b) ROS serves as second messenger mediating the inflammatory response of M1 macrophages, primarily through MAPK and NF-κB as well as inflammasome activation. Mt, mitochondrial; FA, fatty acid; G6P, glucose-6-phosphate; R5P, ribulose-5-phosphate; PPP, pentose phosphate pathway; TCA, tricarboxylic acid cycle.
